# The 2-Keto-3-Deoxygluconate Transporter (KdgT) Family (TC 2.A.10)

Transporter Classification Database family. Class 2: Electrochemical Potential-driven Transporters; subclass 2.A: Porters (uniporters, symporters, antiporters). Superfamily: BART Superfamily.

The KdgT permease of Erwinia chrysanthemi is the only well-characterized member of the KdgT family although homologues are present in many bacteria. Thus, members of the family are present both in Gram-negative and Gram-positive bacteria (Allen et al. 1989). The protein from E. chrysanthemi possesses 398 amino acids and probably traverses the membrane as α-helicies 10-12 times. Uptake is energized by proton symport (Condemine and Robert-Baudouy 1987).

The transport reaction catalyzed by KdgT is:

KDG (out) + H+ (out) KDG (in) + H+ (in)